Copper (part 6 of 14)
Homo sapiens, Comparative Toxicogenomics Database, MeSH D003300

- [Disulfiram binds to Copper] which results in decreased expression of H2AC19 mRNA (PMID 24690739)
- [Disulfiram binds to Copper] which results in decreased expression of H2AC20 mRNA (PMID 24690739)
- [NSC 689534 binds to Copper] which results in increased expression of H2AC25 mRNA (PMID 20971185)
- [NSC 689534 binds to Copper] which results in increased expression of H2AC6 mRNA (PMID 20971185)
- [Copper binds to phthalic acid binds to 1,10-phenanthroline] which results in increased expression of H2AX protein modified form (PMID 22659117)
- [Copper binds to phthalic acid binds to 2,2'-Dipyridyl] which results in increased expression of H2AX protein modified form (PMID 22659117)
- [Copper co-treated with [arsenic trichloride results in increased abundance of Arsenic]] results in increased expression of H2AX protein (PMID 35809665)
- [NSC 689534 binds to Copper] which results in decreased expression of H2AZ2 mRNA (PMID 20971185)
- [NSC 689534 binds to Copper] which results in increased expression of H2BC10 mRNA (PMID 20971185)
- [Disulfiram binds to Copper] which results in decreased expression of H2BC12 mRNA (PMID 24690739)
- [NSC 689534 binds to Copper] which results in increased expression of H2BC12L mRNA (PMID 20971185)
- [NSC 689534 binds to Copper] which results in increased expression of H2BC21 mRNA (PMID 20971185)
- [NSC 689534 binds to Copper] which results in increased expression of H2BC4 mRNA (PMID 20971185)
- [NSC 689534 binds to Copper] which results in increased expression of H2BC5 mRNA (PMID 20971185)
- [NSC 689534 binds to Copper] which results in increased expression of H2BC6 mRNA (PMID 20971185)
- [NSC 689534 binds to Copper] which results in increased expression of H2BC7 mRNA (PMID 20971185)
- [Disulfiram binds to Copper] which results in decreased expression of H2BC8 mRNA (PMID 24690739)
- [NSC 689534 binds to Copper] which results in increased expression of H2BC8 mRNA (PMID 20971185)
- [NSC 689534 binds to Copper] which results in increased expression of H2BC9 mRNA (PMID 20971185)
- [Disulfiram binds to Copper] which results in decreased expression of H3-4 mRNA (PMID 24690739)
- [Disulfiram binds to Copper] which results in decreased expression of H3C12 mRNA (PMID 24690739)
- [NSC 689534 binds to Copper] which results in increased expression of H3C6 mRNA (PMID 20971185)
- [NSC 689534 binds to Copper] which results in decreased expression of H4C3 mRNA (PMID 20971185)
- [NSC 689534 binds to Copper] which results in increased expression of H4C8 mRNA (PMID 20971185)
- [Disulfiram binds to Copper] which results in increased expression of H6PD mRNA (PMID 24690739)
- [NSC 689534 binds to Copper] which results in decreased expression of HADH mRNA (PMID 20971185)
- [NSC 689534 binds to Copper] which results in decreased expression of HAPLN1 mRNA (PMID 20971185)
- [NSC 689534 binds to Copper] which results in decreased expression of HAS2 mRNA (PMID 20971185)
- [NSC 689534 binds to Copper] which results in decreased expression of HAS3 mRNA (PMID 20971185)
- [NSC 689534 binds to Copper] which results in decreased expression of HAUS5 mRNA (PMID 20971185)
- [NSC 689534 binds to Copper] which results in decreased expression of HAUS7 mRNA (PMID 20971185)
- [Disulfiram binds to Copper] which results in decreased expression of HBA1 mRNA (PMID 24690739)
- HBA2 protein binds to Copper (PMID 23896426)
- HBB protein binds to Copper (PMID 23896426)
- [Disulfiram binds to Copper] which results in decreased expression of HBEGF mRNA (PMID 24690739)
- [NSC 689534 binds to Copper] which results in increased expression of HBEGF mRNA (PMID 20971185)
- [NSC 689534 binds to Copper] which results in increased expression of HCG18 mRNA (PMID 20971185)
- [Chelating Agents binds to Copper] which results in decreased expression of HDAC1 mRNA (PMID 30911355)
- HDGF protein binds to Copper (PMID 14534351, 15359738)
- [NSC 689534 binds to Copper] which results in increased expression of HEATR5A mRNA (PMID 20971185)
- [NSC 689534 binds to Copper] which results in decreased expression of HELLS mRNA (PMID 20971185)
- [NSC 689534 binds to Copper] which results in increased expression of HERPUD1 mRNA (PMID 20971185)
- [Organoselenium Compounds binds to Copper] which results in increased expression of HERPUD1 mRNA (PMID 25167922)
- [Disulfiram binds to Copper] which results in decreased expression of HES1 mRNA (PMID 24690739)
- [Chelating Agents binds to Copper] which results in increased expression of HES6 mRNA (PMID 31162603)
- [Disulfiram binds to Copper] which results in decreased expression of HES6 mRNA (PMID 24690739)
- [NSC 689534 binds to Copper] which results in increased expression of HES6 mRNA (PMID 20971185)
- [NSC 689534 binds to Copper] which results in increased expression of HEY1 mRNA (PMID 20971185)
- [NSC 689534 binds to Copper] which results in decreased expression of HGH1 mRNA (PMID 20971185)
- [NSC 689534 binds to Copper] which results in decreased expression of HIBCH mRNA (PMID 20971185)
- [Chelating Agents binds to Copper] which results in decreased expression of HIF1A mRNA (PMID 30911355)
- [Copper results in increased activity of HIF1A protein] which results in increased expression of VEGFA protein (PMID 17339407)
- [Zinc co-treated with Copper] inhibits the reaction [Clioquinol results in increased expression of HIF1A protein] (PMID 16973622)
- [NSC 689534 binds to Copper] which results in decreased expression of HIGD1A mRNA (PMID 20971185)
- [NSC 689534 binds to Copper] which results in increased expression of HIVEP1 mRNA (PMID 20971185)
- [NSC 689534 binds to Copper] which results in decreased expression of HJURP mRNA (PMID 20971185)
- [NSC 689534 binds to Copper] which results in increased expression of HKDC1 mRNA (PMID 20971185)
- [Disulfiram binds to Copper] which results in increased expression of HLA-B mRNA (PMID 24690739)
- [Disulfiram binds to Copper] which results in increased expression of HLA-F mRNA (PMID 24690739)
- [Chelating Agents binds to Copper] which results in decreased expression of HLX mRNA (PMID 31162603)
- [NSC 689534 binds to Copper] which results in increased expression of HMBOX1 mRNA (PMID 20971185)
- [NSC 689534 binds to Copper] which results in decreased expression of HMGB1 mRNA (PMID 20971185)
- [NSC 689534 binds to Copper] which results in decreased expression of HMGB2 mRNA (PMID 20971185)
- [NSC 689534 binds to Copper] which results in decreased expression of HMGB3 mRNA (PMID 20971185)
- [NSC 689534 binds to Copper] which results in decreased expression of HMGN5 mRNA (PMID 20971185)
- [NSC 689534 binds to Copper] which results in decreased expression of HMMR mRNA (PMID 20971185)
- [Chelating Agents binds to Copper] which results in increased expression of HMOX1 mRNA (PMID 30911355)
- [Chitosan metabolite results in decreased susceptibility to Copper] which results in increased expression of HMOX1 mRNA (PMID 25542178)
- [Chitosan metabolite results in decreased susceptibility to Copper] which results in increased expression of HMOX1 protein (PMID 25542178)
- [Copper co-treated with [arsenic trichloride results in increased abundance of Arsenic]] results in increased expression of HMOX1 mRNA (PMID 35809665)
- Copper inhibits the reaction [tetrathiomolybdate analog results in increased expression of HMOX1 protein] (PMID 19323979)
- Copper promotes the reaction [Raloxifene Hydrochloride results in increased expression of HMOX1 mRNA] (PMID 20888885)
- [Disulfiram binds to Copper] which results in decreased expression of HMOX1 mRNA (PMID 24690739)
- [ethyl maltol results in increased susceptibility to [Copper Sulfate results in increased abundance of Copper]] which results in increased expression of HMOX1 mRNA (PMID 33271249)
- [ethyl maltol results in increased susceptibility to [Copper Sulfate results in increased abundance of Copper]] which results in increased expression of HMOX1 protein (PMID 33271249)
- N-(3,5-bis(trifluoromethyl)phenyl)-5-chloro-2-hydroxybenzamide inhibits the reaction [Copper results in increased expression of HMOX1 mRNA] (PMID 19747488)
- [NSC 689534 binds to Copper] which results in increased expression of HMOX1 mRNA (PMID 20971185)
- [NSC 689534 binds to Copper] which results in increased expression of HMOX1 protein (PMID 20971185)
- [Organoselenium Compounds binds to Copper] which results in increased expression of HMOX1 mRNA (PMID 25167922)
- RELA mRNA affects the reaction [Copper results in increased expression of HMOX1 mRNA] (PMID 19747488)
- [Disulfiram binds to Copper] which results in increased expression of HNRNPA2B1 mRNA (PMID 24690739)
- HNRNPA2B1 protein binds to Copper (PMID 15359738)
- [NSC 689534 binds to Copper] which results in decreased expression of HNRNPA2B1 mRNA (PMID 20971185)
- [NSC 689534 binds to Copper] which results in decreased expression of HNRNPA3 mRNA (PMID 20971185)
- [NSC 689534 binds to Copper] which results in decreased expression of HNRNPC mRNA (PMID 20971185)
- [NSC 689534 binds to Copper] which results in decreased expression of HNRNPD mRNA (PMID 20971185)
- HNRNPH1 protein binds to Copper (PMID 15359738)
- HNRNPH3 protein binds to Copper (PMID 15359738)
- HNRNPK protein binds to Copper (PMID 15359738)
- HNRNPL protein binds to Copper (PMID 15359738)
- [NSC 689534 binds to Copper] which results in decreased expression of HNRNPM mRNA (PMID 20971185)
- [NSC 689534 binds to Copper] which results in decreased expression of HNRNPU mRNA (PMID 20971185)
- [NSC 689534 binds to Copper] which results in decreased expression of HNRNPUL1 mRNA (PMID 20971185)
- [NSC 689534 binds to Copper] which results in increased expression of HOXA1 mRNA (PMID 20971185)
- Copper promotes the reaction [[Progesterone co-treated with Estrogens] results in decreased expression of HOXA10 mRNA] (PMID 32004626)
- [NSC 689534 binds to Copper] which results in decreased expression of HOXA13 mRNA (PMID 20971185)
- [NSC 689534 binds to Copper] which results in decreased expression of HOXB13 mRNA (PMID 20971185)
- [Disulfiram binds to Copper] which results in decreased expression of HOXD1 mRNA (PMID 24690739)
- HP protein binds to Copper (PMID 23896426)
- [NSC 689534 binds to Copper] which results in decreased expression of HPGD mRNA (PMID 20971185)
- HPR protein binds to Copper (PMID 23896426)
- [NSC 689534 binds to Copper] which results in decreased expression of HPS3 mRNA (PMID 20971185)
- HPX protein binds to Copper (PMID 23896426)
- [2-phenylphenol metabolite co-treated with NAD co-treated with Copper] results in increased mutagenesis of HRAS gene (PMID 10334203)
- bathocuproine inhibits the reaction [[2-phenylphenol metabolite co-treated with NAD co-treated with Copper] results in increased mutagenesis of HRAS gene] (PMID 10334203)
- bathocuproine inhibits the reaction [[phenylhydroquinone co-treated with Copper] results in increased mutagenesis of HRAS gene] (PMID 10334203)
- [N-hydroxy-4-aminobiphenyl co-treated with Copper] results in increased mutagenesis of HRAS gene (PMID 11275476)
- [phenylhydroquinone co-treated with Copper] results in increased mutagenesis of HRAS gene (PMID 10334203)
- HRG protein binds to Copper (PMID 23896426)
- [NSC 689534 binds to Copper] which results in increased expression of HRG mRNA (PMID 20971185)
- [Chelating Agents binds to Copper] which results in increased expression of HRK mRNA (PMID 30911355)
- [Disulfiram binds to Copper] which results in decreased expression of HRK mRNA (PMID 24690739)
- [Disulfiram binds to Copper] which results in decreased expression of HS3ST2 mRNA (PMID 24690739)
- [NSC 689534 binds to Copper] which results in decreased expression of HS3ST5 mRNA (PMID 20971185)
- [NSC 689534 binds to Copper] which results in decreased expression of HSD17B2 mRNA (PMID 20971185)
- [Chelating Agents binds to Copper] which results in decreased expression of HSP90AA1 mRNA (PMID 30911355)
- [Disulfiram binds to Copper] which results in decreased expression of HSP90AA1 mRNA (PMID 24690739)
- HSP90AA1 protein binds to Copper (PMID 15359738)
- [Organoselenium Compounds binds to Copper] which results in decreased expression of HSP90AA1 protein (PMID 25167922)
- [Organoselenium Compounds binds to Copper] which results in increased expression of HSP90AA1 mRNA (PMID 25167922)
- [Chelating Agents binds to Copper] which results in decreased expression of HSP90AB1 mRNA (PMID 30911355)
- [Disulfiram binds to Copper] which results in decreased expression of HSP90AB1 mRNA (PMID 24690739)
- [Chelating Agents binds to Copper] which affects the expression of HSP90B1 mRNA (PMID 30911355)
- [Copper co-treated with [arsenic trichloride results in increased abundance of Arsenic]] results in decreased expression of HSP90B1 mRNA (PMID 35809665)
- HSP90B1 protein binds to Copper (PMID 14534351)
- [NSC 689534 binds to Copper] which results in increased expression of HSPA13 mRNA (PMID 20971185)
- [Disulfiram binds to Copper] which results in decreased expression of HSPA1A mRNA (PMID 24690739)
- [Organoselenium Compounds binds to Copper] which results in increased expression of HSPA1A mRNA (PMID 25167922)
- [Chelating Agents binds to Copper] which results in increased expression of HSPA1B mRNA (PMID 30911355)
- [Disulfiram binds to Copper] which results in decreased expression of HSPA1B mRNA (PMID 24690739)
- [Organoselenium Compounds binds to Copper] which results in increased expression of HSPA1B mRNA (PMID 25167922)
- [Disulfiram binds to Copper] which results in decreased expression of HSPA1L mRNA (PMID 24690739)
- [NSC 689534 binds to Copper] which results in increased expression of HSPA1L mRNA (PMID 20971185)
- [Organoselenium Compounds binds to Copper] which results in increased expression of HSPA1L mRNA (PMID 25167922)
- [Chelating Agents binds to Copper] which results in decreased expression of HSPA2 mRNA (PMID 30911355)
- [Disulfiram binds to Copper] which results in decreased expression of HSPA4 mRNA (PMID 24690739)
- [NSC 689534 binds to Copper] which results in decreased expression of HSPA4 mRNA (PMID 20971185)
- [Copper co-treated with [arsenic trichloride results in increased abundance of Arsenic]] results in decreased expression of HSPA5 mRNA (PMID 35809665)
- HSPA5 protein binds to Copper (PMID 14534351, 15359738)
- [NSC 689534 binds to Copper] which results in increased expression of HSPA5 mRNA (PMID 20971185)
- [Disulfiram binds to Copper] which results in decreased expression of HSPA6 mRNA (PMID 24690739)
- [NSC 689534 binds to Copper] which results in increased expression of HSPA6 mRNA (PMID 20971185)
- [NSC 689534 binds to Copper] which results in increased expression of HSPA6 protein (PMID 20971185)
- [Organoselenium Compounds binds to Copper] which results in increased expression of HSPA6 mRNA (PMID 25167922)
- [Chelating Agents binds to Copper] which results in decreased expression of HSPA8 mRNA (PMID 30911355)
- [Copper binds to N'-((2-hydroxyphenyl)carbonothioyl)pyridine-2-carbohydrazide] which results in increased expression of HSPA8 protein (PMID 16600465)
- [Disulfiram binds to Copper] which results in decreased expression of HSPA8 mRNA (PMID 24690739)
- HSPA8 protein binds to Copper (PMID 14534351, 15359738)
- [Chelating Agents binds to Copper] which affects the expression of HSPB1 mRNA (PMID 30911355)
- [Disulfiram binds to Copper] which results in decreased expression of HSPB1 mRNA (PMID 24690739)
- [Disulfiram binds to Copper] which results in decreased expression of HSPB8 mRNA (PMID 24690739)
- [NSC 689534 binds to Copper] which results in increased expression of HSPB8 mRNA (PMID 20971185)
- [Organoselenium Compounds binds to Copper] which results in increased expression of HSPB8 mRNA (PMID 25167922)
- [NSC 689534 binds to Copper] which results in increased expression of HSPBAP1 mRNA (PMID 20971185)
- HSPD1 protein binds to Copper (PMID 14534351, 15359738)
- [NSC 689534 binds to Copper] which results in decreased expression of HSPD1 mRNA (PMID 20971185)
- [Thiosemicarbazones binds to Copper] which results in increased expression of HSPD1 protein (PMID 20931265)
- [NSC 689534 binds to Copper] which results in decreased expression of HSPG2 mRNA (PMID 20971185)
- [Copper co-treated with [arsenic trichloride results in increased abundance of Arsenic]] results in increased expression of HSPH1 mRNA (PMID 35809665)
- [Disulfiram binds to Copper] which results in decreased expression of HSPH1 mRNA (PMID 24690739)
- [Organoselenium Compounds binds to Copper] which results in increased expression of HSPH1 mRNA (PMID 25167922)
- [HTN3 protein modified form co-treated with Copper co-treated with Ascorbic Acid] results in increased abundance of Hydrogen Peroxide (PMID 18975018)
- [HTN3 protein modified form co-treated with Copper co-treated with Cysteine] results in increased abundance of Hydrogen Peroxide (PMID 18975018)
- [NSC 689534 binds to Copper] which results in decreased expression of HTR1E mRNA (PMID 20971185)
- [Disulfiram binds to Copper] which results in increased expression of HTR2B mRNA (PMID 24690739)
- [NSC 689534 binds to Copper] which results in decreased expression of HTRA1 mRNA (PMID 20971185)
- Copper promotes the reaction [HTT protein binds to HTT protein] (PMID 17396163)
- HTT protein binds to and results in increased reduction of Copper (PMID 17396163)
- [NSC 689534 binds to Copper] which results in increased expression of HYOU1 mRNA (PMID 20971185)
- Copper affects the reaction [IDE protein affects the degradation of IAPP protein] (PMID 24719342)
- Copper inhibits the reaction [IAPP protein binds to IAPP protein] (PMID 23793354)
- Copper inhibits the reaction [IAPP protein results in increased expression of JUN protein modified form] (PMID 23793354)
- Copper inhibits the reaction [IAPP protein results in increased phosphorylation of MAPK8 protein] (PMID 23793354)
- Copper inhibits the reaction [IAPP protein results in increased phosphorylation of MAPK9 protein] (PMID 23793354)
- Copper promotes the reaction [IAPP protein results in increased chemical synthesis of Hydrogen Peroxide] (PMID 23793354)
- IAPP protein inhibits the reaction [[Copper co-treated with Glutathione] results in increased abundance of Hydrogen Peroxide] (PMID 23793354)
- [Chelating Agents binds to Copper] which results in increased expression of ICAM1 mRNA (PMID 30911355)
- [neocuproine affects the abundance of Copper] inhibits the reaction [TNF protein results in increased expression of ICAM1 mRNA] (PMID 12633744)
- [neocuproine affects the abundance of Copper] inhibits the reaction [TNF protein results in increased expression of ICAM1 protein] (PMID 12633744)
- [NSC 689534 binds to Copper] which results in decreased expression of ICMT mRNA (PMID 20971185)
- [Disulfiram binds to Copper] which results in decreased expression of ID2 mRNA (PMID 24690739)
- [Chelating Agents binds to Copper] which results in increased expression of IDH1 mRNA (PMID 30911355)
- [NSC 689534 binds to Copper] which results in increased expression of IDH1 mRNA (PMID 20971185)
- IDH3A protein binds to Copper (PMID 15359738)
- [NSC 689534 binds to Copper] which results in decreased expression of IDH3A mRNA (PMID 20971185)
- [NSC 689534 binds to Copper] which results in increased expression of IDS mRNA (PMID 20971185)
- N-(3,5-bis(trifluoromethyl)phenyl)-5-chloro-2-hydroxybenzamide inhibits the reaction [Copper results in increased expression of IER3 mRNA] (PMID 19747488)
- RELA mRNA affects the reaction [Copper results in increased expression of IER3 mRNA] (PMID 19747488)
- [Disulfiram binds to Copper] which results in decreased expression of IER5 mRNA (PMID 24690739)
- [NSC 689534 binds to Copper] which results in increased expression of IER5 mRNA (PMID 20971185)
- [NSC 689534 binds to Copper] which results in increased expression of IFI16 mRNA (PMID 20971185)
- [NSC 689534 binds to Copper] which results in decreased expression of IFI30 mRNA (PMID 20971185)
- [NSC 689534 binds to Copper] which results in increased expression of IFI44 mRNA (PMID 20971185)
- [Disulfiram binds to Copper] which results in increased expression of IFIT1 mRNA (PMID 24690739)
- [Disulfiram binds to Copper] which results in increased expression of IFIT2 mRNA (PMID 24690739)
- [Disulfiram binds to Copper] which results in increased expression of IFIT3 mRNA (PMID 24690739)
- [NSC 689534 binds to Copper] which results in increased expression of IFIT3 mRNA (PMID 20971185)
- [NSC 689534 binds to Copper] which results in increased expression of IFITM10 mRNA (PMID 20971185)
- [Chelating Agents binds to Copper] which results in increased expression of IFNAR1 mRNA (PMID 30911355)
- [Chelating Agents binds to Copper] which results in increased expression of IFNAR2 mRNA (PMID 30911355)
- [Disulfiram binds to Copper] which results in increased expression of IFNGR2 mRNA (PMID 24690739)
- [NSC 689534 binds to Copper] which results in increased expression of IFRD1 mRNA (PMID 20971185)
- [NSC 689534 binds to Copper] which results in decreased expression of IFT57 mRNA (PMID 20971185)
- Copper affects the reaction [IGF1 protein results in increased activity of MTR protein] (PMID 14745455)
- [Thiosemicarbazones binds to Copper] which results in decreased expression of IGF1R protein (PMID 20931265)
- [Thiosemicarbazones binds to Copper] which results in decreased phosphorylation of IGF1R protein (PMID 20931265)
- [Disulfiram binds to Copper] which results in decreased expression of IGF2-AS mRNA (PMID 24690739)
- [Disulfiram binds to Copper] which results in increased expression of IGF2R mRNA (PMID 24690739)
- [NSC 689534 binds to Copper] which results in increased expression of IGF2R mRNA (PMID 20971185)
- IGFALS protein binds to Copper (PMID 23896426)
- [Chelating Agents binds to Copper] which affects the expression of IGFBP3 mRNA (PMID 30911355)
- [Copper results in increased activity of TP53 protein] which results in increased expression of IGFBP6 mRNA (PMID 16391388)
- [Disulfiram binds to Copper] which results in increased expression of IGFBP7 mRNA (PMID 24690739)
- [Disulfiram binds to Copper] which results in increased expression of IGFBP7 protein (PMID 24690739)
- IGH protein binds to Copper (PMID 23896426)
- [NSC 689534 binds to Copper] which results in increased expression of IGHA1 mRNA (PMID 20971185)
- IGHG1 protein binds to Copper (PMID 23896426)
- IGHG4 protein binds to Copper (PMID 23896426)
- IGHM protein binds to Copper (PMID 23896426)
- IGKV3-20 protein binds to Copper (PMID 23896426)
- IGL protein binds to Copper (PMID 23896426)
- IGLV3-21 protein binds to Copper (PMID 23896426)
- [Chelating Agents binds to Copper] which results in increased expression of IKBKB mRNA (PMID 30911355)
- [N-(3,5-bis(trifluoromethyl)phenyl)-5-chloro-2-hydroxybenzamide results in decreased activity of IKBKB protein] which results in decreased susceptibility to Copper (PMID 19747488)
- [NSC 689534 binds to Copper] which results in increased expression of IKBKG mRNA (PMID 20971185)
- [NSC 689534 binds to Copper] which results in increased expression of IL11 mRNA (PMID 20971185)
- [NSC 689534 binds to Copper] which results in increased expression of IL13RA2 mRNA (PMID 20971185)
- [NSC 689534 binds to Copper] which results in increased expression of IL15 mRNA (PMID 20971185)
- [Chelating Agents binds to Copper] which results in increased expression of IL1A mRNA (PMID 30911355)
- [Disulfiram binds to Copper] which results in increased expression of IL1A mRNA (PMID 24690739)
- [Disulfiram binds to Copper] which results in increased expression of IL1B mRNA (PMID 24690739)
- [Chelating Agents binds to Copper] which results in decreased expression of IL1R1 mRNA (PMID 30911355)
- [Chelating Agents binds to Copper] which results in increased expression of IL1RAP mRNA (PMID 30911355)
- [NSC 689534 binds to Copper] which results in increased expression of IL1RL1 mRNA (PMID 20971185)
- [NSC 689534 binds to Copper] which results in decreased expression of IL20RA mRNA (PMID 20971185)
- [NSC 689534 binds to Copper] which results in increased expression of IL20RB mRNA (PMID 20971185)
- [NSC 689534 binds to Copper] which results in increased expression of IL32 mRNA (PMID 20971185)
- [Chelating Agents binds to Copper] which results in decreased expression of IL3RA mRNA (PMID 30911355)
- [Thiosemicarbazones binds to Copper] which results in increased expression of IL5 protein (PMID 20931265)
- [Chelating Agents binds to Copper] which results in decreased expression of IL6 mRNA (PMID 30911355)
- [diglycyl-histidine co-treated with Copper] inhibits the reaction [TNF protein results in increased secretion of IL6 protein] (PMID 23285694)
- [Disulfiram binds to Copper] which results in increased expression of IL6 mRNA (PMID 24690739)
- [Zinc co-treated with Copper co-treated with Aluminum] results in increased expression of IL6 protein (PMID 27816692)
- [Chelating Agents binds to Copper] which results in increased expression of IL6R mRNA (PMID 30911355)
- [NSC 689534 binds to Copper] which results in increased expression of IL6ST mRNA (PMID 20971185)
- [Chelating Agents binds to Copper] which results in increased expression of IL7 mRNA (PMID 30911355)
- [Chelating Agents binds to Copper] which results in decreased expression of IL7R mRNA (PMID 30911355)
- [NSC 689534 binds to Copper] which results in increased expression of IL7R mRNA (PMID 20971185)
- [NSC 689534 binds to Copper] which results in increased expression of INPP4B mRNA (PMID 20971185)
- [Copper co-treated with Ascorbic Acid] results in increased oxidation of and affects the folding of INS protein (PMID 23403016)
- INS protein affects the transport of Copper (PMID 17109627)
- Trientine inhibits the reaction [[Copper co-treated with Ascorbic Acid] results in increased oxidation of and affects the folding of INS protein] (PMID 23403016)
- [Disulfiram binds to Copper] which results in decreased expression of INSIG1 mRNA (PMID 24690739)
- [NSC 689534 binds to Copper] which results in increased expression of INSIG1 mRNA (PMID 20971185)
- [Chelating Agents binds to Copper] which results in increased expression of INSR mRNA (PMID 30911355)
- [Copper co-treated with [arsenic trichloride results in increased abundance of Arsenic]] results in increased expression of INSR mRNA (PMID 35809665)
- [NSC 689534 binds to Copper] which results in increased expression of INTU mRNA (PMID 20971185)
- [Chelating Agents binds to Copper] which affects the expression of IRAK1 mRNA (PMID 30911355)
- [Disulfiram binds to Copper] which results in decreased expression of IRF8 mRNA (PMID 24690739)
- [Chelating Agents binds to Copper] which results in decreased expression of IRS1 mRNA (PMID 30911355)
- [NSC 689534 binds to Copper] which results in increased expression of IRS2 mRNA (PMID 20971185)
- [Disulfiram binds to Copper] which results in decreased expression of ISY1 mRNA (PMID 24690739)
- [Chelating Agents binds to Copper] which results in increased expression of ITGA1 mRNA (PMID 30911355)
- [Chelating Agents binds to Copper] which results in decreased expression of ITGA10 mRNA (PMID 30911355)
- [Chelating Agents binds to Copper] which results in increased expression of ITGA11 mRNA (PMID 30911355)
- [Disulfiram binds to Copper] which results in increased expression of ITGA11 mRNA (PMID 24690739)
- [Chelating Agents binds to Copper] which results in increased expression of ITGA2 mRNA (PMID 30911355)
- [Chelating Agents binds to Copper] which results in decreased expression of ITGA2B mRNA (PMID 30911355)
- [Chelating Agents binds to Copper] which results in decreased expression of ITGA3 mRNA (PMID 30911355)
- [Disulfiram binds to Copper] which results in increased expression of ITGA3 mRNA (PMID 24690739)
- [NSC 689534 binds to Copper] which results in increased expression of ITGA3 mRNA (PMID 20971185)
- [Chelating Agents binds to Copper] which results in increased expression of ITGA4 mRNA (PMID 30911355)
- [Chelating Agents binds to Copper] which results in increased expression of ITGA5 mRNA (PMID 30911355)
- [Chelating Agents binds to Copper] which results in increased expression of ITGA6 mRNA (PMID 30911355)
- [Chelating Agents binds to Copper] which results in decreased expression of ITGA7 mRNA (PMID 30911355)
- [Chelating Agents binds to Copper] which results in increased expression of ITGAV mRNA (PMID 30911355)
- [Disulfiram binds to Copper] which results in increased expression of ITGAV mRNA (PMID 24690739)
- [ITGAV protein results in decreased expression of SLC31A1 protein] which results in decreased abundance of Copper (PMID 25594011)
- ITGAV protein results in decreased uptake of and results in decreased susceptibility to Copper (PMID 25594011)
- [Disulfiram binds to Copper] which results in increased expression of ITGB1 mRNA (PMID 24690739)
